# 2,3-dihydro-2,3-dihydroxybenzoate dehydrogenase (entA, b0596, UniProt P15047)

Organism: Escherichia coli K-12 MG1655
EC: 1.3.1.28
General function: Involved in oxidoreductase activity
Specific function: 2,3-dihydro-2,3-dihydroxybenzoate + NAD(+) = 2,3-dihydroxybenzoate + NADH

## Reactions
2,3-dihydroxy-2,3-dihydrobenzoate + NAD => 2,3-Dihydroxybenzoic acid + NADH + Hydrogen ion
2,3-dihydroxy-2,3-dihydrobenzoate + NAD => 2-Pyrocatechuic acid + NADH + Hydrogen ion

## Pathways
2,3-dihydroxybenzoate biosynthesis (PW000751); Biosynthesis of siderophore group nonribosomal peptides (PW000760); Enterobactin Biosynthesis (PW002048); Biosynthesis of siderophore group nonribosomal peptides (ec01053)

## Metabolites
(2S,3S)-2,3-Dihydro-2,3-dihydroxybenzoate; 2,3-Dihydro-2,3-dihydroxybenzoic acid; 2,3-Dihydroxybenzoic acid; 2-Pyrocatechuic acid; Hydrogen ion; NAD; NADH

## Gene Ontology
Function: 2,3-dihydro-2,3-dihydroxybenzoate dehydrogenase activity; binding; catalytic activity; oxidoreductase activity; oxidoreductase activity, acting on the CH-CH group of donors; oxidoreductase activity, acting on the CH-CH group of donors, NAD or NADP as acceptor
Process: cellular aromatic compound metabolic process; cellular metabolic process; enterobactin biosynthetic process; enterobactin metabolic process; metabolic process; oxidation reduction

## References
PMID 9278503, PMID 16738553, PMID 2521622, PMID 2521621